MNXR173210: ATP:D-glucuronate 1-phosphotransferase

Reaction: 1-phospho-alpha-D-glucuronate (MNXM1103867) + H(+) (MNXM1) + ADP (MNXM40333) = ATP (MNXM3) + beta-D-glucuronate (MNXM728682)
Mass and charge balanced.
EC numbers: 2.7.1.43 (glucuronokinase)

The same reaction in each source database:
- ModelSEED rxn15209 (ATP:D-glucuronate 1-phosphotransferase; R01476; glucurono-glucuronokinase; glucuronokinase; glucuronokinase (phosphorylating)): ATP + beta-D-Glucuronic acid = ADP + H+ + 1-Phospho-alpha-D-glucuronate
